Organism: Homo sapiens
Source: miRTarBase
Content: experimentally tested microRNA to target interactions; genes are those of the organism named

Weak evidence from HITS-CLIP, PMID 19536157 (1):
GRAP2

Weak evidence from HITS-CLIP, PMID 23313552 (6):
SIT1 PLAC8 ASB16 MIER3 ALPI PNMA2

Weak evidence from HITS-CLIP, PMID 23824327 (4):
DNAH17, FPR1, TTC9C, TXNRD3

Weak evidence from HITS-CLIP, PMID 24906430 (1):
- EP300 (EP300 lysine acetyltransferase)

Weak evidence from PAR-CLIP, PMID 20371350 (7):
- BCL2L12 (BCL2 like 12)
- EXOSC2 (exosome component 2)
- KDM6B (lysine demethylase 6B)
- RPP25 (ribonuclease P/MRP subunit p25)
- TCHHL1 (trichohyalin like 1)
- TOB2 (transducer of ERBB2, 2)
- TPCN2 (two pore segment channel 2)

Weak evidence from PAR-CLIP, PMID 21572407 (4):
- ZNF460 (zinc finger protein 460)
- TJAP1 (tight junction associated protein 1)
- SPCS3 (signal peptidase complex subunit 3)
- SNRPA1 (small nuclear ribonucleoprotein polypeptide A')

Weak evidence from PAR-CLIP, PMID 22012620 (4):
PHB2, SNX24, SRD5A1, TMEM135

Weak evidence from PAR-CLIP, PMID 22100165 (2):
- H2BC8 (H2B clustered histone 8)
- LRIT3 (leucine rich repeat, Ig-like and transmembrane domains 3)

Weak evidence from PAR-CLIP, PMID 22291592 (3):
- ANG (angiogenin)
- MATCAP2 (microtubule associated tyrosine carboxypeptidase 2)
- TMEM67 (transmembrane protein 67)

Weak evidence from PAR-CLIP, PMID 23446348 (9):
EMP1, GLUL, H2BC13, H2BC17, H2BC6, H3C3, TBC1D13, TFPI, ZNF652

Weak evidence from PAR-CLIP, PMID 23592263 (40):
C19orf47, CARD10, CDCA4, DAZAP2, DDA1, EFNA3, EFTUD2, EIF5AL1, GATAD2A, GNL1, GRK5, IDS, LAMC1, LDB1, LRP3, LYPLA2, MATCAP1, MEIS3P1, MLLT1, MSC, MYH11, NCBP3, PFKFB2, POLD3, PSMD11,
PTGES2, QSOX2, RNASEH2B, RNF121, RPRM, SETD1B, SIX3, SLC19A3, SUMO1, SYT2, TRIM28, UBE2Q1, UBTF, UNK, ZFP36

Weak evidence from PAR-CLIP, PMID 24398324 (4):
NSD1, ZC3H11A, SLC29A2, MRE11

Weak evidence from PAR-CLIP, PMID 26701625 (40):
- ELK4 (ETS transcription factor ELK4)
- PEX26 (peroxisomal biogenesis factor 26)
- ECE1 (endothelin converting enzyme 1)
- NPLOC4 (NPL4 homolog, ubiquitin recognition factor)
- NPTXR (neuronal pentraxin receptor)
- SELENON (selenoprotein N)
- MAP2K3 (mitogen-activated protein kinase kinase 3)
- RALBP1 (ralA binding protein 1)
- CCT7 (chaperonin containing TCP1 subunit 7)
- SH3GL1 (SH3 domain containing GRB2 like 1, endophilin A2)
- TMEM41B (transmembrane protein 41B)
- TNFRSF10A (TNF receptor superfamily member 10a)
- NIPA2 (NIPA magnesium transporter 2)
- NFIC (nuclear factor I C)
- SBF1 (SET binding factor 1)
- MALL (mal, T cell differentiation protein like)
- SEC24C (SEC24 homolog C, COPII component)
- MIDN (midnolin)
- SRD5A3 (steroid 5 alpha-reductase 3)
- MECP2 (methyl-CpG binding protein 2)
- ZC3H7B (zinc finger CCCH-type containing 7B)
- TIMP1 (TIMP metallopeptidase inhibitor 1)
- CLDN4 (claudin 4)
- MAP1S (microtubule associated protein 1S)
- MYH9 (myosin heavy chain 9)
- LMNB2 (lamin B2)
- IBA57 (iron-sulfur cluster assembly factor IBA57)
- ZNF516 (zinc finger protein 516)
- MRPS18A (mitochondrial ribosomal protein S18A)
- ING4 (inhibitor of growth family member 4)
- SLC7A5 (solute carrier family 7 member 5)
- PPIB (peptidylprolyl isomerase B)
- SENP2 (SUMO specific peptidase 2)
- ALDOA (aldolase, fructose-bisphosphate A)
- PKM (pyruvate kinase M1/2)
- SOCS7 (suppressor of cytokine signaling 7)
- SNX11 (sorting nexin 11)
- UBE2Z (ubiquitin conjugating enzyme E2 Z)
- RPS6KA4 (ribosomal protein S6 kinase A4)
- EIF5A (eukaryotic translation initiation factor 5A)

Weak evidence from PAR-CLIP, PMID 27292025 (3):
BAIAP2L1 BCL2L11 GPRC5B

microRNA: hsa-miR-4745-5p
